Cell cycle in stem cell proliferation, pluripotency and differentiation
The cell cycle in stem cell proliferation, pluripotency and differentiation. Lijun Liu, et al. Nat Cell Biol. ;21(9):1060-1067. PMC7065707, F2

During somatic reprogramming by expression of Oct4, Sox2, Klf4 and c-Myc, somatic cells rapidly accelerate the cell cycle. Ectopic overexpression of cell cycle proteins or inactivation of cell cycle inhibitors increases the efficiency of reprogramming. Conversely, serial passaging leads to a decreased reprogramming rate. CDK2-dependent phosphorylation of Sox2 or cyclin BCDK1-dependent upregulation of LIN28 were postulated to aid reprogramming. RB1 represses expression of core pluripotency factors. The cell cycle machinery is also important for the maintenance of ESC pluripotency. G1 cyclins stabilize core pluripotency factors through phosphorylation, thereby preventing their proteasomal degradation. High levels of cyclins and Cdk1-dependent phosphorylation of PI3K/Akt pathway components likely contribute to the maintenance of pluripotency. Cdk1 also inhibits Oct4 activity during the M phase, acting through PP1 and Aurkb. Upward blue arrows indicate increased expression. Abbreviations: ESC: embryonic stem cell; IPSC: induced pluripotent stem cell.

Candidate Homo sapiens genes, from OCR of the figure and alias matching: SOX2, NANOG, CDK1, CDK2, RB1
